gja4 (ZFIN:ZDB-GENE-050616-6)
Organism: Danio rerio
Type: Gene Ontology causal activity model

Annotated activities:
- gja4 acts causally upstream of or within pigmentation [PMID 25535837]
- gja4 has protein binding; input tjp1a [PMID 25915619]